Pathway: riboflavin biosynthesis
Organism: Acidovorax sp. (strain JS42)

Class: Cofactor biosynthesis

Sub-pathway: riboflavin from 2-hydroxy-3-oxobutyl phosphate and 5-amino-6-(D-ribitylamino)uracil
Step 1 of 2: 6,7-dimethyl-8-ribityllumazine synthase, gene ribH (Ajs_2767), UniProt A1W9I3, EC 2.5.1.78
  (2S)-2-hydroxy-3-oxobutyl phosphate + 5-amino-6-(D-ribitylamino)uracil = 6,7-dimethyl-8-(1-D-ribityl)lumazine + phosphate + 2 H2O + H(+) [RHEA:26152]
  Function: Catalyzes the formation of 6,7-dimethyl-8-ribityllumazine by condensation of 5-amino-6-(D-ribitylamino)uracil with 3,4-dihydroxy-2-butanone 4-phosphate. This is the penultimate step in the biosynthesis of riboflavin.
  Evidence for the pathway: by sequence model
